L-gluconate (cpd32827) in ModelSEED biochemistry

formula C6H11O7, charge -1, mass 195.149; SMILES O=C([O-])[C@@H](O)[C@H](O)[C@@H](O)[C@@H](O)CO; InChIKey RGHNJXZEOKUKBD-KLVWXMOXSA-M

Synonyms: L-gluconic acid

MetaCyc CPD-14805

Formed in:
- H2O + L-glucono-1,5-lactone <=> H+ + L-gluconate (rxn46816)
Consumed in:
- NAD + L-gluconate <=> NADH + H+ + 5-dehydro-L-gluconate (rxn40772)